Regulon: SO1578 regulon
Organism: Shewanella sp MR-7
Source: RegPrecise 3
Regulator type: Transcription factor
Regulation mode: repressor
Size: 3 genes in 2 operons
Method: comparative genomics reconstruction; positions are relative to the first gene's start codon
Biological process: Glutathione metabolism
Regulator family: TetR
Regulator locus tag: Shewmr7_2762
Regulog: SO1578 - Shewanellaceae

Regulated operons:
Operon SO1577-SO1576
  Site: CTAACCGAACGTTCCGTTAA at -63 (score 6.7)
  SO1577 (Shewmr7_2763): Glutathione S-transferase (EC 2.5.1.18)
  SO1576 (Shewmr7_2764): Glutathione S-transferase (EC 2.5.1.18)
Operon SO1578
  Site: TTAACGGAACGTTCGGTTAG at -111 (score 6.7)
  SO1578 (Shewmr7_2762): Transcriptional regulator, TetR family
